Source: MetaCyc pathway diagram

Processes:
1. (2S)-liquiritigenin + O2 + H+ + NADPH => 6,7,4'-trihydroxyflavanone + NADP+ + H2O
   catalysed by: flavone-6-hydroxylase
2. 6,7,4'-trihydroxyflavanone + O2 + H+ + NADPH => NADP+ + H2O + 2,6,7,4'-tetrahydroxyisoflavanone
   catalysed by: isoflavone synthase
3. 2,6,7,4'-tetrahydroxyisoflavanone => 6,7,4'-trihydroxyisoflavone + H2O
   catalysed by: 2-hydroxyisoflavanone dehydratase

This is the pathway 6,7,4'-trihydroxyisoflavone biosynthesis

Identifier: PWY-5061
